Characterised fungal biosynthetic genes: FR901379 (FunBGCs)

Organism: Coleophoma empetri

Genes, in cluster order
- mcfL (WOZ30809.1): ABC transporter McfL

References: PMID 36879280